Curated chemical-gene interactions, Comparative Toxicogenomics Database
Organism: Oryctolagus cuniculus

Interactions in context:
- the compound results in decreased uptake of [Iron binds to TF protein] (PMID 8735697)
- the compound results in decreased uptake of [Manganese binds to TF protein] (PMID 8735697)

Effects on cell and tissue processes:
- [the compound results in decreased positive regulation of endocytosis] results in decreased uptake of [Iron binds to TF protein], in Reticulocytes, Cells, Cultured (PMID 8735697)
- [the compound results in decreased positive regulation of endocytosis] results in decreased uptake of [Manganese binds to TF protein], in Reticulocytes, Cells, Cultured (PMID 8735697)
- [the compound results in decreased positive regulation of endocytosis] which results in decreased uptake of Iron, in Reticulocytes, Cells, Cultured (PMID 8735697)
- [the compound results in decreased positive regulation of endocytosis] which results in decreased uptake of Manganese, in Reticulocytes, Cells, Cultured (PMID 8735697)

Compound: oxophenylarsine (MeSH C029341)
